Skeletal muscle insulin signalling
Mitochondrial Activity and Skeletal Muscle Insulin Resistance in Kidney Disease. Jane E. Carré, et al. Int J Mol Sci. 2019 Jun;20(11):2751. PMC6600571, F1

Skeletal muscle insulin signalling. Insulin activates its receptor (IR) and receptor substrate (IRS1), which comprise a ‘critical node’ in a branched signalling network that allows interaction with other pathways, for example those induced by cytokines []. Activation of this node triggers two major protein kinase cascades, i.e., the phosphatidylinositol-3-kinase (PI3K)—protein kinase B (AKT2 in skeletal muscle) pathway and the Ras-mitogen-activated protein kinase (MAPK) pathway, which both instruct muscle cells to engage with anabolic processes. Activated AKT2 has multiple effects: (i) It stimulates recruitment of the glucose transporter protein (GLUT4) to the plasma membrane, and is thus responsible for insulin-sensitive glucose uptake by muscle; (ii) it activates glycogen synthesis by inhibiting glycogen synthase kinase-3 (GSK3); (iii) it promotes mitochondrial biogenesis, protein synthesis, and cell growth and differentiation, effects that are all mediated through the stimulation of the mammalian target of rapamycin (mTOR); (iv) it suppresses protein breakdown by phosphorylating and thus deactivating Forkhead box O (FOXO) transcription factors that stimulate proteasome- and lysosome-mediated proteolysis. The MAPK pathway acts in concert with AKT2 to transmit insulin’s message to increase cell growth and differentiation.

Possible Homo sapiens genes, matched automatically to the figure's text: IRS1, AKT2, MTOR
